Organism: Homo sapiens

Steps in order:

Step 1. NEDD4, WWP2, CHIP and XIAP polyubiquitinate PTEN
Equation: PTEN + 3 ubiquitin → PolyUb-PTEN
Takes place in: cytosol
Catalyst: NEDD4,STUB1,WWP2 and XIAP, ubiquitin protein ligase activity (EC 2.3.2.-)
Several ubiquitin ligases, including NEDD4 (Wang et al. 2007), STUB1 (CHIP) (Ahmed et al. 2012), WWP2 (Maddika et al. 2011) and XIAP (Van Themsche et al. 2009) can polyubiquitinate PTEN, targeting it for degradation.
Where:
  ubiquitin = any of RPS27A(1-76), UBA52(1-76), UBB(1-76), UBB(77-152), UBB(153-228), UBC(1-76), UBC(77-152), UBC(153-228), UBC(229-304), UBC(305-380), UBC(381-456), UBC(457-532), UBC(533-608), UBC(609-684)
  PolyUb-PTEN: with ubiquitinylated lysine
  NEDD4,STUB1,WWP2 and XIAP = any of XIAP, NEDD4, STUB1, WWP2
References, PMID: 21532586, 22427670, 19473982, 17218260
Follows, from another pathway: PTEN mRNA translation is negatively regulated by microRNAs
Next: step 2, step 13

Step 2. USP13 and OTUD3 deubiquitinate PTEN
Equation: PolyUb-PTEN,K48polyUb-K289-PTEN + H2O → PTEN + 3 ubiquitin
Takes place in: cytosol
Catalyst: USP13,OTUD3, cysteine-type deubiquitinase activity (EC 3.4.19.12)
Several ubiquitin proteases deubiquitinate polyubiquitinated PTEN. USP13 and OTUD3 prolong the half-life of PTEN by preventing its proteasome-mediated degradation. Loss of USP13 or OTUD3 expression promotes AKT activation and cancer aggressiveness (Zhang et al. 2013, Yuan et al. 2015).
Where:
  PolyUb-PTEN,K48polyUb-K289-PTEN = any of K48polyUb-K289-PTEN, PolyUb-PTEN
  K48polyUb-K289-PTEN: with ubiquitinylated lysine at 289
  USP13,OTUD3 = any of USP13, OTUD3
References, PMID: 24270891, 26280536

Step 3. TNKS and TNKS2 PARylate PTEN
Equation: PTEN + 3 NAD → 3 NAM + RibC-E40,E150,D326-PTEN
Takes place in: cytosol
Catalyst: TNKS1/2, NAD+ poly-ADP-ribosyltransferase activity (EC 2.4.2.30)
PTEN can bind tankyrases TNKS (TNKS1) and TNKS2. The interaction involves the tankyrase binding motif at the N-terminus of PTEN (RYQEDG). TNKS and TNKS2 poly-ADP-ribosylate (PARylate) PTEN on glutamic acid residues E40 and E150 and on aspartic acid residue D326. PTEN PARylation is a pre-requisite for RNF146-mediated ubiquitination of PTEN (Li et al. 2015).
Where:
  NAM = nicotinamide
  RibC-E40,E150,D326-PTEN: with adenosine diphosphoribosyl (ADP-ribosyl) modified residue at 40, adenosine diphosphoribosyl (ADP-ribosyl) modified residue at 150, adenosine diphosphoribosyl (ADP-ribosyl) modified residue at 326
  TNKS1/2 = any of TNKS2, TNKS
References, PMID: 25547115
Follows, from another pathway: PTEN mRNA translation is negatively regulated by microRNAs
Next: step 4

Step 4. RNF146 polyubiquitinates PARylated PTEN
Equation: RibC-E40,E150,D326-PTEN + 9 ubiquitin → PolyUb-K324,K344,K349-RibC-E40,E150,D326-PTEN
Takes place in: cytosol
Catalyst: RNF146, ubiquitin protein ligase activity (EC 2.3.2.-)
The E3 ubiquitin ligase RNF146 possesses a PAR recognition domain (WWE) which binds to PARylated PTEN. RNF146 polyubiquitinates PARylated PTEN, with lysine residues K342, K344 and K349 as major ubiquitination sites. RNF146-mediated ubiquitination targets PTEN for proteasome-mediated degradation (Li et al. 2015).
Where:
  PolyUb-K324,K344,K349-RibC-E40,E150,D326-PTEN: with adenosine diphosphoribosyl (ADP-ribosyl) modified residue at 40, adenosine diphosphoribosyl (ADP-ribosyl) modified residue at 150, adenosine diphosphoribosyl (ADP-ribosyl) modified residue at 326, ubiquitinylated lysine at 342, ubiquitinylated lysine at 344, ubiquitinylated lysine at 349
References, PMID: 25547115
Next: step 13

Step 5. Casein kinase II phosphorylates PTEN
Equation: 5 ATP + PTEN → p-3S,2T-PTEN + 5 ADP
Takes place in: cytosol
Catalyst: Casein kinase II, protein serine/threonine kinase activity (EC 2.7.11.-)
Casein kinase II (CK2) constitutively phosphorylates the C-terminal tail of PTEN on serine and threonine residues S370, S380, T382, T383 and S385. S370 and S385 are the main CK2 phosphorylation sites in PTEN (Torres and Pulido 2001, Miller et al. 2002). CK2-mediated phosphorylation increases PTEN protein stability (Torres and Pulido 2001) but results in ~30% reduction in PTEN lipid phosphatase activity (Miller et al. 2002).
Where:
  p-3S,2T-PTEN: with O-phospho-L-serine at 370, O-phospho-L-serine at 380, O-phospho-L-threonine at 382, O-phospho-L-threonine at 383, O-phospho-L-serine at 385
  Casein kinase II = complex of 2 CSNK2B, 2 CSNK2(A1:A1/A1:A2/A2:A2)
  CSNK2(A1:A1/A1:A2/A2:A2) = any of CSNK2A1 dimer, CSNK2A2 dimer, CSNK2A1:CSNK2A2
  CSNK2A1 dimer = complex of 2 CSNK2A1
  CSNK2A2 dimer = complex of 2 CSNK2A2
  CSNK2A1:CSNK2A2 = complex of CSNK2A2, CSNK2A1
References, PMID: 11035045, 12297295
Follows, from another pathway: PTEN mRNA translation is negatively regulated by microRNAs
Next: step 6

Step 6. PREX2 binds PTEN and inhibits it
Equation: PREX2 + PTEN, p-3S,2T-PTEN → PREX2:PTEN,p-3S,2T-PTEN
Takes place in: cytosol
PREX2, a RAC1 guanine nucleotide exchange factor (GEF), binds to PTEN and inhibits its catalytic activity, resulting in enhanced PI3K/AKT signaling (Fine et al. 2009). The interaction involves the inositol polyphosphate 4-phosphatase domain and the pleckstrin homology (PH) domain of PREX2 and the PDZ binding domain, the phosphatase domain and the C2 domain of PTEN (Fine et al. 2009, Hodakoski et al. 2014). PREX2 binds both the unphosphorylated PTEN and PTEN phosphorylated at the C-terminal tail by casein kinase II, but inhibits the lipid phosphatase activity of phosphorylated PTEN only (Hodakoski et al. 2014). The GEF activity of PREX2 is not needed for PTEN inhibition (Fine et al. 2009).
PREX2 is frequently overexpressed in breast and prostate cancer (Fine et al. 2009) and mutated in melanoma (Berger et al. 2012).
Where:
  PTEN, p-3S,2T-PTEN = any of PTEN, p-3S,2T-PTEN
  PREX2:PTEN,p-3S,2T-PTEN = complex of PREX2, PTEN, p-3S,2T-PTEN
References, PMID: 19729658, 24367090, 22622578

Step 7. TRIM27 binds PTEN
Equation: TRIM27 + PTEN → PTEN:RFP
Takes place in: cytosol
TRIM27 (RFP) binds PTEN. The interaction involves the C-terminal RFP domain of TRIM27 and the C-terminal tail of PTEN (Lee et al. 2013).
Where:
  PTEN:RFP = complex of TRIM27, PTEN
References, PMID: 23419514
Follows, from another pathway: PTEN mRNA translation is negatively regulated by microRNAs
Next: step 8

Step 8. TRIM27 polyubiquitinates PTEN
Equation: PTEN:RFP + 3 ubiquitin → TRIM27 + K27polyUb-PTEN
Takes place in: cytosol
Catalyst: PTEN:RFP, ubiquitin protein ligase activity (active unit: TRIM27) (EC 2.3.2.-)
TRIM27 (RFP) is an E3 ubiquitin ligase for PTEN. TRIM27 polyubiquitinates PTEN on multiple lysines in the C2 domain of PTEN using K27-linkage between ubiquitin molecules. TRIM27-mediated ubiquitination inhibits PTEN lipid phosphatase activity, but does not affect PTEN protein localization or stability (Lee et al. 2013).
Where:
  K27polyUb-PTEN: with ubiquitinylated lysine
References, PMID: 23419514

Step 9. PTEN binds FRK
Equation: p-Y387-FRK + PTEN → PTEN:p-Y387-FRK
Takes place in: cytosol
FRK (RAK), a SRC family member kinase, binds PTEN. The interaction involves the SH3 domain of FRK and the C2 domain of PTEN (Yim et al. 2009). Like other SRC family members, FRK is autophosphorylated on a C-terminal tyrosine residue Y387. FRK possesses a nuclear localization signal and is found in both nucleus and the cytosol (Cance et al. 1994).
Where:
  p-Y387-FRK: with O4'-phospho-L-tyrosine at 387
  PTEN:p-Y387-FRK = complex of p-Y387-FRK, PTEN
References, PMID: 7696183, 19345329
Follows, from another pathway: PTEN mRNA translation is negatively regulated by microRNAs
Next: step 10

Step 10. FRK phosphorylates PTEN
Equation: PTEN:p-Y387-FRK + ATP → p-Y336-PTEN + ADP + p-Y387-FRK
Takes place in: cytosol
Catalyst: PTEN:p-Y387-FRK, protein tyrosine kinase activity (active unit: p-Y387-FRK) (EC 2.7.10.2)
FRK tyrosine kinase (RAK) phosphorylates PTEN on tyrosine residue Y336. FRK-mediated phosphorylation inhibits NEDD4-mediated polyubiquitination and subsequent degradation of PTEN, thus increasing PTEN half-life. FRK-mediated phosphorylation also increases PTEN enzymatic activity (Yim et al. 2009).
Where:
  p-Y336-PTEN: with O4'-phospho-L-tyrosine at 336
References, PMID: 19345329

Step 11. AKT phosphorylates MKRN1
Equation: MKRN1 + ATP → ADP + p-S109-MKRN1
Takes place in: cytosol
Catalyst: Active AKT, protein serine/threonine kinase activity (active unit: Active AKT) (EC 2.7.11.-)
AKT1 (and possibly AKT2 and AKT3), activated in response to EGF treatment, phosphorylates MKRN1, an E3 ubiquitin ligase, on serine residue S109. AKT-mediated phosphorylation results in stabilization of MKRN1, protecting it from ubiquitination and proteasome-mediated degradation (Lee et al. 2015).
Where:
  p-S109-MKRN1: with O-phospho-L-serine at 109
  Active AKT = any of p-T308,S473-AKT1, p-T309,S474-AKT2, p-T305,S472-AKT3
  p-T308,S473-AKT1: with O-phospho-L-threonine at 308, O-phospho-L-serine at 473
  p-T309,S474-AKT2: with O-phospho-L-threonine at 309, O-phospho-L-serine at 474
  p-T305,S472-AKT3: with O-phospho-L-threonine at 305, O-phospho-L-serine at 472
References, PMID: 26183061
Follows, from another pathway: PDPK1 phosphorylates AKT at T308
Next: step 12

Step 12. MKRN1 polyubiquitinates PTEN
Equation: PTEN + 3 ubiquitin → K48polyUb-K289-PTEN
Takes place in: cytosol
Catalyst: p-S109-MKRN1, ubiquitin protein ligase activity (EC 2.3.2.-)
The C-terminal region of the E3 ubiquitin ligase MKRN1 interacts with PTEN and polyubiquitinates it on lysine residue K289, via K48 linkage. AKT-mediated phosphorylation of MKRN1 on serine residue S109 is a pre-requisite for MKRN1 stabilization and MKRN1-mediated ubiquitination of PTEN. MKRN1 is implicated as an oncogene in cervical cancer (Lee et al. 2015).
References, PMID: 26183061
Follows, from another pathway: PTEN mRNA translation is negatively regulated by microRNAs
Next: step 13

Step 13. Proteasome degrades polyubiquitinated PTEN
Equation: PolyUb-PTEN, K48polyUb-K289-PTEN, PolyUb-K324,K344,K349-RibC-E40,E150,D326-PTEN → 3 ubiquitin
Takes place in: cytosol
Catalyst: 26S proteasome, endopeptidase activity
PTEN, polyubiquitinated by either NEDD4 (Wang et al. 2007), STUB1 (CHIP) (Ahmed et al. 2011), WWP2 (Maddika et al. 2011), XIAP (Van Themsche et al. 2009), MKRN1 (Lee et al. 2015) or RNF146 (Li et al. 2015), is degraded by the proteasome.
Where:
  PolyUb-PTEN, K48polyUb-K289-PTEN, PolyUb-K324,K344,K349-RibC-E40,E150,D326-PTEN = any of K48polyUb-K289-PTEN, PolyUb-PTEN, PolyUb-K324,K344,K349-RibC-E40,E150,D326-PTEN
  26S proteasome = complex of 20S CP, 19S regulatory particle
  20S CP = complex of 2 20S CP inner ring, 2 20S CP outer ring
  20S CP inner ring = complex of PSMB3, PSMB7, PSMB5, PSMB6, PSMB4, PSMB2, PSMB1
  20S CP outer ring = complex of PSMA6, PSMA3, PSMA7, PSMA1, PSMA5, PSMA2, PSMA4
  19S regulatory particle = complex of 19S RP lid, 19S RP base
  19S RP lid = complex of PSMD8, LP2
  LP2 = complex of 19S RP Lid Module 1, 19S RP LP3
  19S RP Lid Module 1 = complex of PSMD11, RPN8:RPN5:RPN9:RPN11
  RPN8:RPN5:RPN9:RPN11 = complex of PSMD14, PSMD7, PSMD12, PSMD13
  19S RP LP3 = complex of PSMD6, PSMD3, SEM1
  19S RP base = complex of ADRM1, PSMD1, RPT5:RPT4, PSMC2:PSMC1:PSMD2, RPT3:RPT6
  RPT5:RPT4 = complex of PSMC6, PSMC3
  PSMC2:PSMC1:PSMD2 = complex of RPT1:RPT2, PSMD2
  RPT1:RPT2 = complex of PSMC1, PSMC2
  RPT3:RPT6 = complex of PSMC5, PSMC4
References, PMID: 21532586, 22427670, 26183061, 19473982, 17218260, 25547115

Participating genes (56): ADRM1, AKT1, AKT2, AKT3, CSNK2A1, CSNK2A2, CSNK2B, FRK, MKRN1, NEDD4, OTUD3, PREX2, PSMA1, PSMA2, PSMA3, PSMA4, PSMA5, PSMA6, PSMA7, PSMB1, PSMB2, PSMB3, PSMB4, PSMB5, PSMB6, PSMB7, PSMC1, PSMC2, PSMC3, PSMC4, PSMC5, PSMC6, PSMD1, PSMD11, PSMD12, PSMD13, PSMD14, PSMD2, PSMD3, PSMD6, PSMD7, PSMD8, PTEN, RNF146, RPS27A, SEM1, STUB1, TNKS, TNKS2, TRIM27, UBA52, UBB, UBC, USP13, WWP2, XIAP

These steps make up the pathway: Regulation of PTEN stability and activity
Reactome R-HSA-8948751

Part of: PTEN Regulation

PTEN protein stability is regulated by ubiquitin ligases, such as NEDD4, WWP2, STUB1 (CHIP), XIAP, MKRN1 and RNF146, which polyubiquitinate PTEN in response to different stimuli and thus target it for proteasome-mediated degradation (Wang et al. 2007, Van Themsche et al. 2009, Maddika et al. 2011, Ahmed et al. 2012, Lee et al. 2015, Li et al. 2015). Several ubiquitin proteases, such as USP13 and OTUD3, can remove polyubiquitin chains from PTEN and rescue it from degradation (Zhang et al. 2013, Yuan et al. 2015). TRIM27 (RFP) is an E3 ubiquitin ligase that polyubiquitinates PTEN on multiple lysines in the C2 domain of PTEN using K27 linkage between ubiquitin molecules. TRIM27 mediated ubiquitination inhibits PTEN lipid phosphatase activity, but does not affect PTEN protein localization or stability (Lee et al. 2013).
PTEN phosphorylation by the tyrosine kinase FRK (RAK) inhibits NEDD4 mediated polyubiquitination and subsequent degradation of PTEN, thus increasing PTEN half life. FRK mediated phosphorylation also increases PTEN enzymatic activity (Yim et al. 2009). Casein kinase 2 (CK2) mediated phosphorylation of the C-terminus of PTEN on multiple serine and threonine residues increases PTEN protein stability (Torres and Pulido 2001) but results in ~30% reduction in PTEN lipid phosphatase activity (Miller et al. 2002).
PREX2, a RAC1 guanine nucleotide exchange factor (GEF) can binds to PTEN and inhibit its catalytic activity (Fine et al. 2009).
References, PMID: 19345329, 21532586, 11035045, 22427670, 26183061, 19729658, 24367090, 12297295, 19473982, 17218260, 25547115